One subsystem of iAM_Pb448, a genome-scale metabolic model of Plasmodium berghei: 2 reactions and 3 genes.
The model file names no subsystems; reactions are grouped by the subsystem or pathway that their identifiers have in BiGG, VMH, KEGG or MetaCyc, so a group may be only a fragment of its pathway.

1. Allantoate amidinohydrolase  reversible, EC 3.5.3.4
   Allantoate + H2O <-> (-)-Ureidoglycolate + Urea  (cytosol)
   Genes: PBANKA_130440

2. Phosphoribosylpyrophosphate synthetase, EC 2.7.6.1
   ATP + Alpha-D-Ribose 5-phosphate <-> AMP + H+ + 5-Phospho-alpha-D-ribose 1-diphosphate  (cytosol)
   Genes: PBANKA_134300 or PBANKA_134030

Subsystem: Histidine metabolism